Primary-Alkyl-Sulfate-Esters (cpd37244) in ModelSEED biochemistry

formula CH2O4RS, charge -1; SMILES *COS(=O)(=O)[O-]

Synonyms: a primary alkyl sulfate ester; a primary linear alkyl sulfate ester

MetaCyc Primary-Alkyl-Sulfate-Esters; ChEBI 157685

Consumed in:
- O2 + 2-Oxoglutarate + Primary-Alkyl-Sulfate-Esters <=> CO2 + Succinate + Sulfate + H+ + Aldehydes (rxn46951, EC 1.14.11.M6)
- O2 + 2-Oxoglutarate + Primary-Alkyl-Sulfate-Esters <=> CO2 + Succinate + Sulfate + H+ + an_aldehyde (rxn55929)
- H2O + Primary-Alkyl-Sulfate-Esters <=> Sulfate + H+ + 1-Alcohol (rxn56423)
- H2O + Primary-Alkyl-Sulfate-Esters <=> Sulfate + H+ + Alcohols (rxn59653)